# Isocitrate dehydrogenases
Organism: Homo sapiens
Source: HGNC, mainclass

Members (5):
1. IDH1, IDH2, IDH3A, IDH3B, IDH3G